Pathway figure: EGFR pathway and targets for combination strategies in HNSCC.EGFR, epidermal growth factor receptor; HNSCC, head and neck cancer squamous cell carcinoma
Paper: Head and neck cancer: the role of anti-EGFR agents in the era of immunotherapy. Morena Fasano, et al. Ther Adv Med Oncol. 2021;13:1758835920949418. PMC7953226, F1
